enabled by kif14 Drer
Organism: Danio rerio
Type: Gene Ontology causal activity model

Activities:
1. activity of kif14 [PMID 30388224]
   is causally upstream of or within brain development [PMID 30388224]

2. activity of kif14 [PMID 30388224]
   is causally upstream of or within kidney development [PMID 30388224]
Other statements:
- brain development
- kidney development
- kif14
- molecular_function

Gene products: kif14